Organism: Saccharomyces cerevisiae S288C
Source: YeastCyc 27.5

Reaction steps:
1. L-glutamate + acetyl-CoA => H+ + N-acetyl-L-glutamate + coenzyme A (EC 2.3.1.1)
   enzyme: L-glutamate N-acetyltransferase, encoded by ARG7 (YMR062C)
   enzyme: acetylglutamate synthase, encoded by ARG2 (YJL071W)
2. N-acetyl-L-glutamate + ATP => N-acetylglutamyl-phosphate + ADP (EC 2.7.2.8)
   enzyme: acetylglutamate kinase, gene not recorded
   follows step 5
3. H+ + N-acetylglutamyl-phosphate + NADPH => N-acetyl-L-glutamate 5-semialdehyde + NADP+ + phosphate (EC 1.2.1.38)
   enzyme: N-acetyl-γ-glutamyl-phosphate reductase, gene not recorded
4. N-acetyl-L-glutamate 5-semialdehyde + L-glutamate <=> 2-oxoglutarate + N-acetyl-L-ornithine (EC 2.6.1.11)
   enzyme: acetylornithine aminotransferase, encoded by ARG8 (YOL140W)
5. L-glutamate + N-acetyl-L-ornithine => N-acetyl-L-glutamate + L-ornithine (EC 2.3.1.35)
   enzyme: acetylornithine acetyltransferase, encoded by ARG7 (YMR062C)
6. 2 ATP + L-glutamine + hydrogencarbonate + H2O => L-glutamate + carbamoyl phosphate + 2 ADP + phosphate + 2 H+ (EC 6.3.5.5)
   enzyme: carbamoyl-phosphate synthetase, gene not recorded (protein CPX-579); evidence: PMID 8626695
   enzyme: carbamoyl phosphate synthase, encoded by URA2 (YJL130C); inhibited by UTP (allosteric); evidence: experimental, PMID 9489999
7. L-ornithine + carbamoyl phosphate => H+ + L-citrulline + phosphate (EC 2.1.3.3)
   enzyme: ornithine carbamoyltransferase, gene not recorded
   follows step 5
8. L-aspartate + L-citrulline + ATP => H+ + L-arginino-succinate + diphosphate + AMP (EC 6.3.4.5)
   enzyme: arginosuccinate synthetase, encoded by ARG1 (YOL058W)
9. L-arginino-succinate => L-arginine + fumarate (EC 4.3.2.1)
   enzyme: argininosuccinate lyase, encoded by ARG4 (YHR018C)

Genes (10): ARG7, ARG2, ARG8, URA2, ARG1, ARG4, ARG3, ARG56, CPA1, CPA2

Pathway name: arginine biosynthesis

Identifier: ARGSYNBSUB-PWY
Pathway class: L-arginine Biosynthesis
Key reactions: N-ACETYLTRANSFER-RXN; GLUTAMATE-N-ACETYLTRANSFERASE-RXN
Evidence: author statement, computational, experimental
References: PMID 12603335, 11553611, 205532

Summary:
The first five steps of arginine biosynthesis in S. cerevisiae take place in the mitochondrion [PMID 11553611]. This part of the pathway is known as the acetylated derivatives cycle because the acetyl group that is added to L-glutamate in the first step of the pathway is recycled via N-acetylglutamate generated in the fifth step. The enzymes that catalyze the second and third steps are encoded by a single gene (ARG5,6) that is translated into a pre-protein which is imported into mitochondria and cleaved there to yield two enzymes, N-acetylglutamate kinase and N-acetylglutamyl-phosphate reductase [PMID 1649049]. These enzymes form a complex with each other and with N-acetylglutamate synthase, the first enzyme in the pathway, which may have implications for regulation of their activity [PMID 11553611]. The mitochondrial steps of the arginine biosynthesis pathway result in the formation of ornithine, which is exported to the cytoplasm by the transporter Ort1p [PMID 8798783]. In the cytoplasm, L-ornithine is converted to L-arginine in three reactions mediated by ornithine carbamoyltransferase, arginosuccinate synthase, and argininosuccinate lyase. Transcription of genes of the arginine biosynthetic pathway, as well as of other amino acid biosynthetic pathways, is activated by the transcription factor Gcn4p under conditions of amino acid starvation [PMID 11390663]. Transcription of ARG1, ARG3, ARG5,6, and ARG8 is also repressed in the presence of arginine by the ArgR/Mcm1p complex, which consists of Arg80p, Arg81p, Arg82p, and Mcm1p [PMID 14563547]. The transcriptional activator Gcn4p interacts with subunits of the ArgR/Mcm1p repressor, allowing for fine-tuning of transcriptional control in response to arginine availability [PMID 15289616].

General Background (from MetaCyc)

Arginine biosynthesis is notable for its complexity and variability at the genetic level, and by its connection with several other pathways, such as pyrimidine and polyamine biosynthesis, and certain degradative pathways. The initial steps of the arginine biosynthetic pathways proceed via N-acetylated intermediates. The presumed reason for this is that the acetylation prevents the spontaneous cyclization of glutamate derivatives, which leads to proline biosynthesis, thus keeping the two pathways separate ([PMID 12633501] and references therein).

About This Pathway (from MetaCyc)

The cyclic pathway for arginine biosynthesis has been demonstrated in many organisms, including the prokaryotes Bacillaceae, pseudomonads, cyanobacteria, photosynthetic bacteria and archaebacteria, as well as eukaryotic organisms such as Saccharomyces cerevisiae, Neurospora sp., and Chlamydomonas sp.

Organisms that employ this pathway possess the argJ gene, which encodes the enzyme ornithine acetyltransferase (OAT). OAT catalyzes the transfer of the acetyl group from N--acetyl-ornithine to glutamate, generating ornithine and N-acetyl-glutamate (NAG). Since the later is the substrate for another enzyme in this pathway, N-acetyl-glutamate kinase (encoded by argB), which catalyzes a previous step, this reaction effectively converts the otherwise linear pathway to a cyclical pathway [PMID 8025667]. While most of the NAG in these organisms is generated by OAT, some of it is still generated by N-acetyl-ornithine synthase (NAGS, EC 2.3.1.1, encoded by argA), which fulfils an anaplerotic (replenishment of pathway intermediates) role to replenish NAG that is lost due to degradation or cell division [PMID 12633501].

In some bacteria, such as Bacillus sp. [PMID 8473852], Nisseria gonorrhoeae [PMID 1339419], Thermotoga neapolitana [PMID 10931207] and in yeast (Saccharomyces cerevisiae) [PMID 9428669], OAT can have a dual enzymic function. In these organisms, either N-acetylornithine or acetyl-CoA can be used as acetyl donors for formation of NAG. argJ genes from such organisms can complement both argE and argA mutations in E. coli. However, these organisms still possess separate NAGS enzymes encoded by argA genes. The biological role of duplicate NAGS activity in these organisms remains to be elucidated [PMID 12633501].
